Caption: Mechanistic proposal for alkyne electrohydrocarboxylation (gray arrows indicate an alternative pathway).
Paper: Electrocatalysis with Molecular Transition-Metal Complexes for Reductive Organic Synthesis. Nicolas Kaeffer, et al. JACS Au. 2022 Jun 27;2(6):1266-1289. PMC9241009, F12
Pathway figure: Electrocatalysis with Molecular Transition-Metal Complexes for Reductive Organic Synthesis
